MNXR95082: 5-Hydroxytryptamine:oxygen oxidoreductase(deaminating)(flavin-containing)

Reaction: (5-hydroxyindol-3-yl)acetaldehyde + NH4(+) + H2O2 = serotonin + O2 + H2O
Mass and charge balanced.
Compounds:
- (5-hydroxyindol-3-yl)acetaldehyde (MNXM1057; chebi:50157), C10H9NO2, charge 0, SMILES O=CCC1=CNC2=CC=C(O)C=C12
- NH4(+) (MNXM729302; chebi:28938), H4N, charge 1, SMILES [H][N+]([H])([H])[H]
- H2O2 (MNXM732620; chebi:16240), H2O2, charge 0, SMILES [H]OO[H]
- serotonin (MNXM357; chebi:350546), C10H13N2O, charge 1, SMILES [NH3+]CCC1=CNC2=C1C=C(O)C=C2
- O2 (MNXM735438; chebi:15379), O2, charge 0, SMILES O=O
- H2O (WATER; mnx:WATER), H2O, charge 0, SMILES [H]O[H]
EC numbers: 1.4.3.21 (primary-amine oxidase); 1.4.3.22 (diamine oxidase); 1.4.3.4 (monoamine oxidase)

The same reaction in each source database:
- BiGG 5HOXINOXDA (5-Hydroxytryptamine:oxygen oxidoreductase(deaminating)(flavin-containing)): Hydrogen peroxide + Ammonium + 5-Hydroxyindoleacetaldehyde = H2O H2O + O2 O2 + Serotonin
- KEGG R02908 (5-hydroxytryptamine:oxygen oxidoreductase(deaminating)(flavin-containing)): Serotonin + H2O + Oxygen <=> 5-Hydroxyindoleacetaldehyde + Ammonia + Hydrogen peroxide
- MetaCyc RXN-10778: serotonin + dioxygen + H2O => 5-hydroxyindole acetaldehyde + ammonium + hydrogen peroxide
- Rhea 69072: serotonin + O2 + H2O = (5-hydroxyindol-3-yl)acetaldehyde + H2O2 + NH4(+)
- SABIO-RK 2768: H2O + O2 + Serotonin = NH3 + H2O2 + 5-Hydroxyindoleacetaldehyde
- ModelSEED rxn02081 (5-Hydroxytryptamine:oxygen oxidoreductase(deaminating)(flavin-containing); 5-Hydroxytryptamine:oxygen; R02908; oxidoreductase(deaminating)(flavin-containing); serotonin oxidase): H2O + O2 + Serotonin = NH3 + H2O2 + 5-Hydroxyindoleacetaldehyde
- ModelSEED rxn21114 (serotonin oxidase; 5-Hydroxytryptamine:oxygen; 5-Hydroxytryptamine:oxygen oxidoreductase(deaminating)(flavin-containing); RXN-10778.m; oxidoreductase(deaminating)(flavin-containing)): H2O + O2 + Serotonin = NH3 + H2O2 + 5-Hydroxyindoleacetaldehyde
- ModelSEED rxn41392: H2O + O2 + Serotonin = H2O2 + 5-Hydroxyindoleacetaldehyde + NH4+
- VMH 5HOXINOXDA: Water + O2 + Serotonin => Hydrogen peroxide + Ammonium + (5-hydroxyindol-3-yl)acetaldehyde
